Protein TusB (tusB, b3343, UniProt P45530); also called tRNA 2-thiouridine synthesizing protein B

Organism: Escherichia coli K-12 MG1655
Specific function: Part of a sulfur-relay system required for 2-thiolation of 5-methylaminomethyl-2-thiouridine (mnm(5)s(2)U) at tRNA wobble positions. Part of a sulfur-relay system required for 2-thiolation of 5-methylaminomethyl-2-thiouridine (mnm(5)s(2)U) at tRNA wobble positions.

Metabolites:
2-Thiouridine

References:
PMID 9278503, PMID 16738553, PMID 16387657, PMID 16472754